Caption: Schematic representation of the signaling pathways involved in glucocorticoid-mediated enhancement of IL-1β-induced TLR2 expression via MKP-1-dependent inhibition of p38 and JNK in human epithelial cells. IL-1β up-regulates TLR2 expression via a positive IKKβ-IκBα-dependent NF-κB pathway and negative MKK3/6-p38α/β and MEKK1-MKK4/7-JNK1/2 signaling pathways. Glucocorticoids synergistically enhance IL-1β-induced TLR2 expression via up-regulation of MKP-1 that, in turn, leads to dephosphorylation and inactivation of p38 and JNK pathways, the negative regulators for TLR2 expression. Abbreviations: DEX, dexamethasone; GR, glucocorticoids receptor; IκBα, Inhibitor of NF-κBα ; IKKβ, IκB kinase β ; IL-1β, interleukin 1 β ; JNK, c-Jun N-terminal kinase;MAPK, mitogen-activated protein kinase; MKK, MAPK kinase; MEKK1, MAPK/Erk kinase kinase 1; MKP-1, MAP kinase phosphatase-1; NF-κB, nuclear factor κB; TLR2, Toll-like receptor 2.
Paper: Glucocorticoids synergize with IL-1β to induce TLR2 expression via MAP Kinase Phosphatase-1-dependent dual Inhibition of MAPK JNK and p38 in epithelial cells. Akihiro Sakai, et al. BMC Mol Biol. 2004;5:2-2. PMC419700, F8
Pathway figure: The signaling pathways involved in glucocorticoid-mediated enhancement of IL-1Beta-induced TLR2 expression via MKP-1-dependent inhibition of p38 and JNK in human epithelial cells
